Crocin (cpd05496) in ModelSEED biochemistry

formula C44H64O24, charge 0, mass 976.0; SMILES CC(/C=C/C=C(\C)C(=O)O[C@@H]1O[C@H](CO[C@@H]2O[C@H](CO)[C@@H](O)[C@H](O)[C@H]2O)[C@@H](O)[C@H](O)[C@H]1O)=C\C=C\C=C(C)\C=C\C=C(/C)C(=O)O[C@@H]1O[C@H](CO[C@@H]2O[C@H](CO)[C@@H](O)[C@H](O)[C@H]2O)[C@@H](O)[C@H](O)[C@H]1O; InChIKey SEBIKDIMAPSUBY-RTJKDTQDSA-N

Synonyms: C.I. 75100; Natural red 1; Natural yellow 19; Natural yellow 6; Saffron; alpha-crocin; bis(beta-D-gentiobiosyl) crocetin; bis[(2S,3R,4S,5S,6R)-3,4,5-trihydroxy-6-({[(2R,3R,4S,5S,6R)-3,4,5-trihydroxy-6-(hydroxymethyl)tetrahydro-2H-pyran-2-yl]oxy}methyl)tetrahydro-2H-pyran-2-yl] (2E,4E,6E,8E,10E,12E,14E)-2,6,11,15-tetramethylhexadeca-2,4,6,8,10,12,14-heptaenedioate

KEGG C08589; MetaCyc CPD-8666; ChEBI 79068

Formed in:
- Crocetin + 4 UDP-GLUCOSE <=> 4 UDP + 2 H+ + Crocin (rxn22722, EC 2.4.1.271)
- trans-Crocetin (beta-D-glucosyl) (beta-D-gentibiosyl) ester + UDP-GLUCOSE <=> UDP + H+ + Crocin (rxn24952, EC 2.4.1.-)
- 4 UDP-glucose + Crocetin <=> 4 UDP + 2 H+ + Crocin (rxn37151, EC 2.4.1.271)
- UDP-glucose + trans-Crocetin (beta-D-glucosyl) (beta-D-gentibiosyl) ester <=> UDP + H+ + Crocin (rxn37359, EC 2.4.1.-)